Organism: Yersinia pestis bv. Antiqua (strain Nepal516)

Member: Lipoprotein signal peptidase, gene lspA (YPN_0348), UniProt Q1CMV0, EC 3.4.23.36
  Release of signal peptides from bacterial membrane prolipoproteins. Hydrolyzes -Xaa-Yaa-Zaa-|-(S,diacylglyceryl)Cys-, in which Xaa is hydrophobic (preferably Leu), and Yaa (Ala or Ser) and Zaa (Gly or Ala) have small, neutral side chains.
  Location: Cell inner membrane; Multi-pass membrane protein
  Function: This protein specifically catalyzes the removal of signal peptides from prolipoproteins.
  Evidence for the pathway: by sequence model

Pathway: lipoprotein biosynthesis (signal peptide cleavage) (protein modification) in Yersinia pestis bv. Antiqua (strain Nepal516).
